[trehalose-6-phosphate synthase]-L-cysteine S-methyltransferase
Rhea reaction RHEA:46808

Enzyme classification: EC 2.1.1.318, [trehalose-6-phosphate synthase]-L-cysteine S-methyltransferase
Equation: [trehalose-6-phosphate synthase]-L-cysteine + S-adenosyl-L-methionine = [trehalose-6-phosphate synthase]-S-methyl-L-cysteine + S-adenosyl-L-homocysteine + H(+)
Left side:
- [trehalose-6-phosphate synthase]-L-cysteine: GENERIC:11666; reactive part L-cysteine residue (CHEBI:29950)
- S-adenosyl-L-methionine [S-adenosyl-L-methionine zwitterion]: CHEBI:59789; formula C15H23N6O5S, charge 1; SMILES C[S+](CC[C@H]([NH3+])C(=O)[O-])C[C@H]1O[C@@H](n2cnc3c(N)ncnc32)[C@H](O)[C@@H]1O
Right side:
- [trehalose-6-phosphate synthase]-S-methyl-L-cysteine: GENERIC:11665; reactive part S-methyl-L-cysteine residue (CHEBI:82612)
- S-adenosyl-L-homocysteine [S-adenosyl-L-homocysteine zwitterion]: CHEBI:57856; formula C14H20N6O5S, charge 0; SMILES Nc1ncnc2c1ncn2[C@@H]1O[C@H](CSCC[C@H]([NH3+])C(=O)[O-])[C@@H](O)[C@H]1O
- H(+) [hydron]: CHEBI:15378; formula H, charge 1; SMILES [H+]
Reaction SMILES (left to right): *N[C@@H](CS)C(*)=O.C[S+](CC[C@H]([NH3+])C(=O)[O-])C[C@H]1O[C@@H](N2C=NC3=C2N=CN=C3N)[C@H](O)[C@@H]1O>>*N[C@@H](CSC)C(*)=O.NC1=NC=NC2=C1N=CN2[C@@H]1O[C@H](CSCC[C@H]([NH3+])C(=O)[O-])[C@@H](O)[C@H]1O.[H+]
Status: approved, chemically balanced.
Cross-references: MetaCyc RXN-16429

Enzymes curated in Swiss-Prot (1 proteins, 1 organisms):
- Saccharomyces cerevisiae (Baker's yeast): Cysteine methyltransferase (I6WHP7; experimental; PMID:24412193)

Literature: PMID:24412193
